Pathway figure: Schematic representation of the cellular response to ionizing radiation in AB42-induced AD models
Paper: Low-dose ionizing radiation alleviates Aβ42-induced cell death via regulating AKT and p38 pathways in Drosophila Alzheimer's disease models. Soojin Hwang, et al. Biol Open. 2019 Feb 15;8(2):bio036657. PMC6398453, F6
Candidate Homo sapiens genes, from OCR of the figure and alias matching: MAPK13, AKT1, AKT2, MAPK14, MAPK12, MAPK11, AKT3

Caption: Schematic representation of the cellular response to ionizing radiation in Aβ42-induced AD models. Balancing between AKT and p38 pathway activation controls cellular responses to low- or high-dose ionizing radiation. Low-dose ionizing radiation induces beneficial effects against Aβ42-induced apoptosis through activation of AKT signaling and suppression of the p38 pathway in Aβ42-associated AD models.
